Pathway figure: An Examination of the Putative Role of Melatonin in Exosome Biogenesis
Paper: An Examination of the Putative Role of Melatonin in Exosome Biogenesis. Hassan Amini, et al. Front Cell Dev Biol. 2021;9:686551. PMC8219171, F6
Possible Homo sapiens genes, matched automatically to the figure's text: PRKACA, CSNK2A2, DKK1, WNT1, CSNK1A1, FZD3, RYK, LRP6, EP300, SLC2A4, PLCG2, LRP5, MAP2K5, TLE4, PAX2
Possible Mus musculus genes, matched automatically to the figure's text: Prkaca, Csnk2a2, Dkk1, Wnt1, Csnk1a1, Fzd3, Ryk, Lrp6, Ep300, Slc2a4, Plcg2, Lrp5, Map2k5, Tle4, Pax2

Caption: Bioinformatics Analysis of Gene Expression Profiles of Wnt and melatonin signaling pathways with exosome biogenesis using NetworkAnalyst version 3. Data revealed shared Pax2/TLE4 interaction between Wnt, melatonin signaling pathway with exosome biogenesis.
